N(7)-methylguanine-tRNA biosynthesis in Pseudomonas putida (strain GB-1)

Class: tRNA modification

Member: tRNA (guanine-N(7)-)-methyltransferase, gene trmB (PputGB1_5153), UniProt B0KN57, EC 2.1.1.33
  guanosine(46) in tRNA + S-adenosyl-L-methionine = N(7)-methylguanosine(46) in tRNA + S-adenosyl-L-homocysteine [RHEA:42708]
  Function: Catalyzes the formation of N(7)-methylguanine at position 46 (m7G46) in tRNA.
  Evidence for the pathway: by sequence model
